Organism: Homo sapiens

Complexes listed under this subunit:
1. [this subunit] x2 [PDB; PDB:7c9c, PDB:4hyy, PDB:2zjb, PDB:7c98, PDB:7c99, PDB:7cgy, PDB:1v5w, PDB:6r3p]

Subunit: DMC1